# putative periplasmic solute-binding protein
KEGG ortholog K07081

Functional classification:
  KEGG Orthology (KO) > Not Included in Pathway or Brite > Poorly characterized > General function prediction only

Cross-references:
  COG: COG1427
